Caption: The purple part shows the reconstruction of the common aromatic pathway for l-tyrosine overproduction; the global regulatory protein TyrR has been inactivated and four enzymes are overexpressed. As shown in the pale blue part, three enzymes are involved in the artificial pathway from tyrosine to ferulic acid. Black part in the right box shows the three steps from ferulic acid to vanillin, which are catalyzed by two enzymes. TyrR, a regulatory protein; PEPS, phosphoenolpyruvate synthetase; TKT, transketolase; fbr-DAHPS, fbr-3-deoxy-d-arabino-heptulosonate-7-phosphate synthase; fbr-CM/PDH, fbr-chorismate mutase/prephenate dehydrogenase; TAL, tyrosine ammonia-lyase; C3H, 4-coumarate 3-hydroxylase; COMT, caffeate O-methyltransferase; FCS, trans-feruloyl-CoA synthetase; ECH, enoyl-CoA hydratase/aldolase. The orchid was drawn by Jun Ni.
Paper: Mimicking a natural pathway for de novo biosynthesis: natural vanillin production from accessible carbon sources. Jun Ni, et al. Sci Rep. 2015;5:13670. PMC4557066, F1
Pathway figure: Mimicking a natural pathway for de novo biosynthesis: natural vanillin production from accessible carbon sources
